Unknown, MIE
Key event 1114, AOP-Wiki

Level of organisation: Molecular
Downstream events: Increase, Reactive oxygen species

Part of:
- unknown MIE leading to renal failure and mortality (AOP 186, as molecular initiating event)
- Unknown MIE altering cholesterol metabolism leading to decreased cognition (AOP 487, as molecular initiating event)